Kinetic measurements of one enzymatic reaction
Bacillus thermoproteolyticus: thermolysin (EC 3.4.24.27), npr (P00800). Source: Thermolysin: kinetic study with oligopeptides (PMID 4993757).
  - forward direction; rate law Michaelis-Menten; pH 7, 40 °C; Km(Benzyloxycarbonyl-Gly-Phe-NH2) 0.0147 M, kcat 38.5 s^-1, concentration(Benzyloxycarbonyl-Gly-Phe-NH2) 0.006 M, kcat/Km(Benzyloxycarbonyl-Gly-Phe-NH2) 2600 M^-1 s^-1, concentration(unknown compound) 0.0004 mg/ml

Reaction: H2O + Benzyloxycarbonyl-Gly-Phe-NH2 <-> L-Phenylalaninamide + Benzyloxycarbonyl-Gly (SABIO-RK)
MetaNetX Reaction: MNXR132403